(Gal)4 (GalNAc)2 (GlcNAc)1 (Ser/Thr)1
KEGG glycan G10648

Properties:
Mass: 1258.2 (Ser/Thr)
Composition: (Gal)4 (GalNAc)2 (GlcNAc)1 (Ser/Thr)1

Cross-references:
GlyTouCan: G41193WV
JCGGDB: JCGG-STR015384

References:
Wu AM. Carbohydrate structural units in glycoproteins and polysaccharides as important ligands for Gal and GalNAc reactive lectins. J Biomed Sci 10:676-88 (2003) PMID:14631106
